Protective mechanisms of phytochemicals in AMD
Berries and Their Active Compounds in Prevention of Age-Related Macular Degeneration. Xiang Li, et al. Antioxidants (Basel). 2024 Dec;13(12). PMC11672879, F3

Protective mechanisms of phytochemicals in AMD. This figure illustrates the protective mechanisms employed by phytochemicals in mitigating the progression of age-related macular degeneration (AMD). It highlights the activation of the Nrf2 signaling pathway, which enhances antioxidant defense systems, and the regulation of apoptosis through the PI3K/AKT pathway. This figure also details how these compounds suppress oxidative stress in RPE cells and exert anti-inflammatory effects by inhibiting pathways such as TLR4/NF-κB and MAPK. Additionally, the anti-angiogenic properties of phytochemicals are showcased, specifically their role in downregulating the HIF-1α/VEGF/VEGFR2 signaling axis, which is crucial for preventing choroidal neovascularization

Possible Homo sapiens genes, matched automatically to the figure's text: NQO1, GCLC, GCLM, SIRT1, BAX
